Possible Homo sapiens genes, matched automatically to the figure's text: HGF, GAB1, RAC1, GRB2, STAT3, MTOR

Caption: Signaling pathway of HGF/c-MET in cancers. Stimulation of c-MET by HGF induces activation of various down-stream signaling pathways, such as cell proliferation, invasion, and tubulogenesis.
Paper: Therapeutic Strategies for Ovarian Cancer in Point of HGF/c-MET Targeting. Hyun Jung Kim. Medicina (Kaunas). 2022 May;58(5):649. PMC9147666, F2
Pathway figure: Therapeutic Strategies for Ovarian Cancer in Point of HGF/c-MET Targeting
